COQ8B: pathway-derived functional interactions
Reactome functional interaction network. Organism: Homo sapiens.

- COQ8B acts on [activation, same complex, same reaction] COQ6, COQ7, COQ9.
- COQ8B acts on [activation] COQ3, COQ4, COQ5.